Organism: Pseudomonas aeruginosa PAO1
Location: Cytoplasmic
Specific function: metal ion binding, catalytic activity

Protein: probable metalloprotease (PA5474)